YC137
Homo sapiens, Comparative Toxicogenomics Database, MeSH C493272

YC137 results in decreased activity of protein:
- BCL2 (PMID 20305694)

Interactions in context:
- YC137 inhibits the reaction [ARTN protein inhibits the reaction [Fulvestrant inhibits the reaction [Estradiol results in increased expression of BCL2 protein]]] (PMID 20305694)
- YC137 inhibits the reaction [ARTN protein inhibits the reaction [Tamoxifen inhibits the reaction [Estradiol results in increased expression of BCL2 protein]]] (PMID 20305694)
